Pathway: AMP biosynthesis via salvage pathway
Organism: Macrococcoides caseolyticum (strain JCSC5402) (Macrococcus caseolyticus)

Class: Purine metabolism

Sub-pathway: AMP from adenine
Step 1 of 1: Adenine phosphoribosyltransferase, gene apt (MCCL_1272), UniProt B9E711, EC 2.4.2.7
  AMP + diphosphate = 5-phospho-alpha-D-ribose 1-diphosphate + adenine [RHEA:16609]
  Location: Cytoplasm
  Function: Catalyzes a salvage reaction resulting in the formation of AMP, that is energically less costly than de novo synthesis.
  Evidence for the pathway: by sequence model
